Organism: Homo sapiens
Source: DEPOD

Protein substrates and sites (5):
- SRC (SRC proto-oncogene, non-receptor tyrosine kinase): (in vivo); PMID 15850787
- DOK1 (docking protein 1): (in vivo); PMID 12101188
- EGFR (epidermal growth factor receptor): Tyr-1197 AENAEyLRVAP (in vitro); PMID 28065597
- BCAR1 (BCAR1 scaffold protein, Cas family member): (in vitro and in vivo); PMID 11278335
- LCK (LCK proto-oncogene, Src family tyrosine kinase): (in vitro); PMID 12837766

Phosphatase: PTPRH (protein tyrosine phosphatase receptor type H)
